Organism: Homo sapiens

Complexes listed under this subunit:
MIS18 complex: OIP5 x2, [this subunit] x2, MIS18A x2 [CORUM, ComplexPortal, hu.MAP; PMID 17199038, 14755292, 38951710, 25202874; PDB:7SFY]

Subunit: MIS18BP1